Erbb2
Organism: Mus musculus
Protein name: Receptor tyrosine-protein kinase erbB-2

Receptors in cell-cell communication lists:
1. Efnb1 (Ephrin-B1): listed by Baccin 2020, OmniPath ligrecextra; most lists have ligand and receptor the other way round; membrane ligand; curators' verdict: not expressed; PMID 22279592, 33961781
2. Egf (Pro-epidermal growth factor): listed by Baccin 2020, OmniPath ligrecextra; most lists have ligand and receptor the other way round; membrane ligand; curators' verdict: not expressed; PMID 12093292
3. H2-D1 (H-2 class I histocompatibility antigen, D-B alpha chain): listed by Baccin 2020, OmniPath ligrecextra; membrane ligand; curators' verdict: not expressed; PMID 10593938
4. Sema4d (Semaphorin-4D): listed by Baccin 2020, OmniPath ligrecextra; most lists have ligand and receptor the other way round; membrane ligand; curators' verdict: not expressed
5. A7VMS6: listed by OmniPath ligrecextra; PMID 10593938
6. H2-Q10 (H-2 class I histocompatibility antigen, Q10 alpha chain): listed by OmniPath ligrecextra; PMID 10593938
7. H2-Q7 (H-2 class I histocompatibility antigen, Q7 alpha chain): listed by OmniPath ligrecextra; PMID 10593938
8. L1cam (Neural cell adhesion molecule L1): listed by Baccin 2020; most lists have ligand and receptor the other way round; membrane ligand; curators' verdict: not expressed